A biotransformation pathway from the community package package
Ethylbenzene is one of the most water soluble aromatic hydrocarbons. Under aerobic conditions ethylbenzene degradation involves oxygenase reactions. Anaerobic ethylbenzene mineralization under denitrifying conditions was demonstrated for pure bacterial cultures ([http://www.ncbi.nlm.nih.gov/pubmed/7710331|Rabus and Widdel 1995], [http://www.ncbi.nlm.nih.gov/pubmed/8824622|Ball et al., 1996], and [http://www.ncbi.nlm.nih.gov/pubmed/15687214|Kuehner et al., 2005]). Anaerobic degradation of ethylbenzene is initiated by a dehydrogenation of ethylbenzene to 1-phenyl ethanol, and subsequent conversion to benzoate (or benzoyl-CoA). Benzoate (or benzoyl-CoA) is a central intermediate in anaerobic degradation of a variety of aromatic hydrocarbons. The pathway for anaerobic ethylbenzene oxidation to benzoate is based on [http://www.ncbi.nlm.nih.gov/pubmed/15687214|Kuehner et al., 2005]. The source of metabolic energy for acetophenone carboxylation is hydrolysis of ATP ([http://www.ncbi.nlm.nih.gov/pubmed/20047908|Jobst et al., 2010]).

Transformation steps:
1. Ethylbenzene (CCC1=CC=CC=C1) => (S)-1-Phenylethanol (C[C@H](C1=CC=CC=C1)O)
2. (S)-1-Phenylethanol (C[C@H](C1=CC=CC=C1)O) => Acetophenone (CC(=O)C1=CC=CC=C1)
3. Acetophenone (CC(=O)C1=CC=CC=C1) => Benzoyl acetate (C1=CC=C(C=C1)C(=O)CC(=O)[O-])
4. Benzoyl acetate (C1=CC=C(C=C1)C(=O)CC(=O)[O-]) => Benzoyl acetyl-CoA (CC(C)(COP(=O)(O)OP(=O)(O)OCC1C(C(C(N2C=NC3=C2N=CN=C3N)O1)O)OP(=O)(O)O)C(C(=O)NCCC(=O)NCCSC(=O)CC(=O)C4=CC=CC=C4)O)
5. Benzoyl acetyl-CoA (CC(C)(COP(=O)(O)OP(=O)(O)OCC1C(C(C(N2C=NC3=C2N=CN=C3N)O1)O)OP(=O)(O)O)C(C(=O)NCCC(=O)NCCSC(=O)CC(=O)C4=CC=CC=C4)O) => Benzoyl-CoA (CC(C)(COP(=O)(O)OP(=O)(O)OCC1C(C(C(N2C=NC3=C2N=CN=C3N)O1)O)OP(=O)(O)O)C(C(=O)NCCC(=O)NCCSC(=O)C4=CC=CC=C4)O)

Pathway: Ethylbenzene (anaerobic) (enviPath, community package).